Curated chemical-gene interactions, Comparative Toxicogenomics Database
Organism: Cavia porcellus

Effects on cell and tissue processes:
- the compound inhibits the reaction [Gentamicins results in decreased sensory perception of sound], in Brain Stem, Ear Auricle (PMID 27022163)

Compound: Edaravone (MeSH D000077553)
